Pathway figure: Metastasis and MAPK Pathways
Paper: Metastasis and MAPK Pathways. Mateusz Kciuk, et al. Int J Mol Sci. 2022 Apr;23(7):3847. PMC8998814, F4
Text mining of the figure suggests these Homo sapiens genes: EGFR, RAC1, CDC42

Caption: Mitogen-activated protein kinase (MAPK) signaling pathways. Extracellular signals such as growth factors and cytokines, as well as intracellular signals such as oxidative and DNA damage, activate MAPK pathways. GTPases (activators) such as RAS, RAS-related protein (RAC), and cell division control protein 42 homolog (CDC42) constitute the first layer of MAPK signaling cascade, which conveys the signal to downstream protein kinases. The MAPK signaling cascades consist of three kinases: mitogen-activated protein kinase kinase kinase (MAPKKK), a mitogen-activated protein kinase kinase (MAPKK), and mitogen-activated protein kinase (MAPK) and results in proliferation, migration, differentiation, survival, or apoptosis. Mammalian MAPK pathways include ERK MAPK, P38 MAPK, and JNK MAPK signaling events. ERK/MAPK pathway is activated by RAS, which is attracted to the plasma membrane through receptor tyrosine kinases (RTKs) and G protein-coupled receptor (GPCRs) activation. In this cascade, MAPK/ERK kinase 1/2 (MEK1/2) activates extracellular signal-regulated kinase 1/2 (ERK1/2). P38/MAPK and JNK/MAPK pathways are triggered by various insults that activate signaling through MKK3/6 or MKK4/7 (MAPKKs), respectively, that are activated upon MAPKKK s such apoptosis signal-regulating kinase 1 (ASK1), transforming growth factor-β-activated kinase 1 (TAK1), MEKK1 (MAPKKK), and MLK3 (MAPKKK). ERK3/4 are considered atypical MAPK kinases [].
